# RNPS1
Organism: Homo sapiens

Complexes listed under this subunit:
1. ASAP-S: SAP18, RNPS1 [Compleat; PMID 12665594]
2. Postsplicing complex: RNPS1, UPF1, UPF3B, UPF3A, UPF2, NXF1, RBM8A [CORUM, Compleat; PMID 11546874]
3. Exon junction complex: RNPS1, ALYREF, SRRM1, UPF3B, UPF2, NXF1, RBM8A [CORUM, Compleat; PMID 12093754]
4. Splicing-associated factors complex: DEK, RNPS1, ALYREF, SRRM1, RBM8A [CORUM, Compleat; PMID 11118221]
5. PSAP splicing-associated complex: SAP18, RNPS1, PNN [ComplexPortal; PMID 29934576, 14755292, 22388736]
6. Exon junction complex: EIF4A3, MAGOH, DDX39B, RNPS1, ALYREF, SRRM1, UPF3B, RBM8A [CORUM, Compleat; PMID 1473001]
7. exon-exon junction complex: CASC3, EIF4A3, MAGOH, RNPS1, UPF1, PYM1, POLDIP3, UPF3B, UPF3A, UPF2, RBM8A [Compleat; PMID 16601204, 11546874, 11546873, 18423201, 18026120]
8. Apoptosis- and splicing-associated protein complex (ASAP-L), SAP18, RNPS1, Acinus-L: SAP18, RNPS1, ACIN1 [CORUM, Compleat, ComplexPortal; PMID 12665594, 28539829, 22388736, 14755292, 29934576]